Organism: Escherichia coli O139:H28 (strain E24377A / ETEC)

Sub-pathway: 5-amino-1-(5-phospho-D-ribosyl)imidazole from N(2)-formyl-N(1)-(5-phospho-D-ribosyl)glycinamide
Step 2 of 2: Phosphoribosylformylglycinamidine cyclo-ligase, gene purM (EcE24377A_2782), UniProt A7ZPU2, EC 6.3.3.1
  2-formamido-N(1)-(5-O-phospho-beta-D-ribosyl)acetamidine + ATP = 5-amino-1-(5-phospho-beta-D-ribosyl)imidazole + ADP + phosphate + H(+) [RHEA:23032]
  Location: Cytoplasm
  Evidence for the pathway: by sequence model

Sub-pathway: 5-amino-1-(5-phospho-D-ribosyl)imidazole-4-carboxamide from 5-amino-1-(5-phospho-D-ribosyl)imidazole-4-carboxylate
Step 1 of 2: Phosphoribosylaminoimidazole-succinocarboxamide synthase, gene purC (EcE24377A_2757), UniProt A7ZPS1, EC 6.3.2.6
  5-amino-1-(5-phospho-D-ribosyl)imidazole-4-carboxylate + L-aspartate + ATP = (2S)-2-[5-amino-1-(5-phospho-beta-D-ribosyl)imidazole-4-carboxamido]succinate + ADP + phosphate + 2 H(+) [RHEA:22628]
  Evidence for the pathway: by sequence model

Sub-pathway: 5-formamido-1-(5-phospho-D-ribosyl)imidazole-4-carboxamide from 5-amino-1-(5-phospho-D-ribosyl)imidazole-4-carboxamide (10-formyl THF route)
Step 1 of 1: Bifunctional purine biosynthesis protein PurH, gene purH (EcE24377A_4550), UniProt A7ZUM3, EC 2.1.2.3, 3.5.4.10
  (6R)-10-formyltetrahydrofolate + 5-amino-1-(5-phospho-beta-D-ribosyl)imidazole-4-carboxamide = 5-formamido-1-(5-phospho-D-ribosyl)imidazole-4-carboxamide + (6S)-5,6,7,8-tetrahydrofolate [RHEA:22192]
  IMP + H2O = 5-formamido-1-(5-phospho-D-ribosyl)imidazole-4-carboxamide [RHEA:18445]
  Evidence for the pathway: by sequence model

Sub-pathway: IMP from 5-formamido-1-(5-phospho-D-ribosyl)imidazole-4-carboxamide
Step 1 of 1: Bifunctional purine biosynthesis protein PurH, gene purH (EcE24377A_4550), UniProt A7ZUM3, EC 2.1.2.3, 3.5.4.10
  (6R)-10-formyltetrahydrofolate + 5-amino-1-(5-phospho-beta-D-ribosyl)imidazole-4-carboxamide = 5-formamido-1-(5-phospho-D-ribosyl)imidazole-4-carboxamide + (6S)-5,6,7,8-tetrahydrofolate [RHEA:22192]
  IMP + H2O = 5-formamido-1-(5-phospho-D-ribosyl)imidazole-4-carboxamide [RHEA:18445]
  Evidence for the pathway: by sequence model

Pathway: IMP biosynthesis via de novo pathway (purine metabolism) in Escherichia coli O139:H28 (strain E24377A / ETEC).
